superpathway of pentose and pentitol degradation in Streptomyces coelicolor A3(2)
Subsystem of Sco-GEM, a genome-scale metabolic model of Streptomyces coelicolor A3(2). It holds 1 reaction.
The model file names no subsystems; reactions are grouped by the subsystem or pathway that their identifiers have in BiGG, VMH, KEGG or MetaCyc, so a group may be only a fragment of its pathway.

1. arabinose isomerase (spontaneous) (ARABISOs)
   L-arabinofuranose <=> L-Arabinose  (cytoplasm)
   MetaNetX MNXR140489